MNXR154690: reaction in the MetaNetX namespace

Reaction: Cobalt-precorrin-7 (MNXM1092648) + S-adenosyl-L-methionine (MNXM1363767) = Cobalt-precorrin-8x (MNXM1092649) + S-adenosyl-L-homocysteine (MNXM1102167)
Not balanced or not checked.

The same reaction in each source database:
- BiGG AP7MT: S-Adenosyl-L-homocysteine + H+ + Cobalt-precorrin-8x = S-Adenosyl-L-methionine + Cobalt-precorrin-7
